The diagram of rGal3C regulating NDRG1 through integrin/FAK/SRC pathway
Quantitative proteomics reveal the anti-tumour mechanism of the carbohydrate recognition domain of Galectin-3 in Hepatocellular carcinoma. Mingchao Wang, et al. Sci Rep. 2017;7:5189. PMC5507876, F8

The diagram of rGal3C regulating NDRG1 through integrin/FAK/SRC pathway. rGal3C binds to the extracellular integrin, thereby resulting in the destruction of integrin clustering. Disintegrated integrin cannot induce phosphorylation of FAK/SRC to forming transient FAK-SRC signaling complex, and this may result in decreased expression of NDRG1 and attenuated migration and invasion of HCC.

Text mining of the figure suggests these Homo sapiens genes: SRC, NDRG1, NDUFA13
